Enzyme: RNF167
Organism: Homo sapiens
Modification: ubiquitination
Protein name: E3 ubiquitin-protein ligase RNF167

Substrates and sites (the sources may list a subunit or partner of the modifying enzyme):
VAMP3: Lys66 [SIGNOR; PMID 23353890]; Lys68 [SIGNOR; PMID 23353890]; Lys77 [SIGNOR; PMID 23353890]